arginine biosynthesis IV

Organism: Homo sapiens
Source: HumanCyc 17.1

Identifier: ARGININE-SYN4-PWY
Synonyms: arginine biosynthesis 4
Pathway class: L-Ornithine Biosynthesis
Evidence: computational, experimental

Summary:
This pathway spans the mitochondrial and cytoplasmic compartments. Glutamate is formed from 2-oxoglutarate within the mitochondrial matrix. Glutamate is then transported to the cytosol. Conversion of glutamate to ornithine occurs within the cytosol. Ornithine then enters the mitochondrial matrix. Ornithine is converted to citrulline within the matrix. Citrulline is then transported to the cytosol where it is converted to arginine.

Reaction steps:
1. ammonia + NAD(P)H + 2 H+ + 2-oxoglutarate <=> NAD(P)+ + H2O + L-glutamate (EC 1.4.1.3; GLUTAMATE-DEHYDROGENASE-NADP+-RXN)
   enzyme: glutamate dehydrogenase, encoded by GLUD2; evidence: experimental, PMID 8207021. Note: Glutamate dehydrogenases (GDHs) are homohexameric mitochondrial matrix enzymes that catalyze the reversible oxidative deamination of L-glutamate to 2-oxoglutarate and ammonia. Mammalian GDHs are unusual enzymes, in that they are able to use either NAD or NADP as a co-factor. Two GDH enzymes are knowns in humans. GDH1 is expressed at high levels in liver, brain, pancreas and kidney, but not in muscle. GDH2 is encoded by an X chromosome-linked intronless gene, designated GLUD2, and is expressed in human retina, testis, and, at lower levels, brain [PMID 8207021]. Allosteric control of mammalian GDH activity by positive effectors (e.g. ADP and L-leucine) and negative effectors (e.g. GTP) has been studied extensively [PMID 11903050].
   enzyme: Glutamate dehydrogenase 1, mitochondrial, encoded by GLUD1; located in mitochondrion
   enzyme: Glutamate dehydrogenase 2, mitochondrial, encoded by GLUD2; located in mitochondrion
   enzyme: glutamate dehydrogenase, encoded by GLUD1; inhibited by GTP; evidence: experimental, PMID 753382, 11903050. Note: Glutamate dehydrogenases (GDHs) are homohexameric mitochondrial matrix enzymes that catalyze the reversible oxidative deamination of L-glutamate to 2-oxoglutarate and ammonia. Mammalian GDHs are unusual enzymes, in that they are able to use either NAD or NADP as a co-factor. Two GDH enzymes are knowns in humans. GDH1 is expressed at high levels in liver, brain, pancreas and kidney, but not in muscle. GDH2 is encoded by an X chromosome-linked intronless gene, designated GLUD2, and is expressed in human retina, testis, and, at lower levels, brain [PMID 8207021]. Allosteric control of mammalian GDH activity by positive effectors (e.g. ADP and L-leucine) and negative effectors (e.g. GTP) has been studied extensively [PMID 11903050]. Nonequilibrium pH gradient gel electrophoresis performed on GDH1 purified from brain showed that the purified enzyme consists of four major isoproteins with different abundance, isoelectric points, and molecular weights [PMID 2573605].
2. H+ + L-glutamate + NADPH + ATP => ADP + phosphate + L-glutamate γ-semialdehyde + NADP+ (PROLINE-MULTI)
   no enzyme is linked to this step in the database
3. L-glutamate + L-glutamate γ-semialdehyde <=> L-ornithine + 2-oxoglutarate (EC 2.6.1.13; ORNITHINE-GLU-AMINOTRANSFORASE-RXN)
   enzyme: Ornithine aminotransferase, renal form, encoded by OAT; located in mitochondrial matrix
   enzyme: ornithine aminotransferase, encoded by OAT; cofactors: pyridoxal 5'-phosphate; evidence: experimental, PMID 6819292. Note: Ornithine aminotransferase (OAT) is a mitochondrial matrix enzyme that catalyzes a reversible reaction of interconversion between L-ornithine and L-glutamate 5-semialdehyde [PMID 2507357]. The enzyme is expressed in many tissues, including liver, kidney, small intestine, brain and eye. The enzymes from liver and kidney differ significantly in their regulation, and were believed to be two distinct enzymes. However, DNA sequencing proved that the two enzymes are encoded by a single gene [PMID 2507357]. The human OAT was purified from liver, and found to be rather similar to the rat enzyme. The specific activity of the purified enzyme was 33 units/mg protein [PMID 6819292].
4. L-ornithine + carbamoyl-phosphate <=> L-citrulline + H+ + phosphate (EC 2.1.3.3; ORNCARBAMTRANSFER-RXN)
   enzyme: ornithine carbamoyltransferase, encoded by OTC; activated by 2-mercaptoethanol; inhibited by L-2-aminopentanoate (competitive), Zn2+, dithiothreitol; evidence: experimental, PMID 893420, 3782067. Note: Ornithine carbamoyl transferase (OCT) is found in all biological kingdoms since it is a key enzyme in arginine biosynthesis and degradation (see the pathways L-arginine biosynthesis I (via L-ornithine), L-arginine biosynthesis II (acetyl cycle), L-arginine biosynthesis III (via N-acetyl-L-citrulline), arginine biosynthesis IV, and citrulline degradation). It is also one of the key enzymes of the urea cycle. The more common variety of the enzyme, called "anabolic" OCT, catalyzes the conversion of L-ornithine to citrulline, while the "catabolic" version, found in some bacterial species, catalyzes the reverse reaction, breaking citrulline to L-ornithine and carbamoyl-phosphate (for example, see ornithine carbamoyltransferase, catabolic from Halobacterium salinarum) [PMID 3109911]. The human enzyme is localized mostly in the liver and the intestinal mucosa [PMID 3275711]. Like all other OCTs, it is a trimeric complex, and is related to the aspartate carbamoyltransferase family. A good review of the structural and mechanistic aspects of the enzyme is given in [PMID 16082501]. Deleterious mutations in the human OTCase gene produce clinical hyperammonemia, with subsequent neurological symptoms or even death (ornithine transcarbamylase deficiency; OTCD). Approximately 140 mutations that give rise to OTCD have been identified [PMID 9686344], and several mutant enzymes have been purified and characterized biochemically [PMID 9065786, 9175746].
   enzyme: Ornithine carbamoyltransferase, mitochondrial, encoded by OTC; located in cytoplasm
5. L-citrulline + L-aspartate + ATP <=> diphosphate + H+ + AMP + L-arginino-succinate (EC 6.3.4.5; ARGSUCCINSYN-RXN)
   enzyme: Argininosuccinate synthase, encoded by ASS1; located in cytoplasm
   enzyme: argininosuccinate synthase, gene not recorded
   enzyme: argininosuccinate synthase, encoded by ASS1; activated by Mg2+ (allosteric); evidence: experimental, PMID 518841, 6766737. Note: Argininosuccinate synthase (ASS) catalyzes the condensation of citrulline and aspartate to form argininosuccinate, the immediate prucursor of arginine, at the expense of an ATP molecule. Initially discovered in the liver as the limiting step of the urea cycle, it is now known to exist in almost all organisms. In microorganims it is primarily used in the synthesis of arginine [PMID 16082501]. ASS's tissue distribution in mammals is almost ubiquitous, and it is believed to have different roles in different tissues: in the liver its primary role is to dispose of ammonia via the urea cycle. In peripheral tissues it serves to synthesize arginine from citrulline [PMID 518841], where it is used for the production of nitric oxide (NO) [PMID 12709047]. The enzyme is regulated at the transcription level, and regulation mechanisms very greatly in different tissues [PMID 16082501]. In the liver, where it is highly expressed, it is mostly regulated by hormones and nutrients. In contrast, in NO-producing cells it is expressed at low levels, and is controled by proinflammatory signals [PMID 12709047]. A defficiency in ASS causes the disease citrullinemia type 1, an autosomal recessive disease characterized by severe vomiting spells and mental retardation [PMID 8792870].
6. L-arginino-succinate <=> L-arginine + fumarate (EC 4.3.2.1; ARGSUCCINLYA-RXN)
   enzyme: argininosuccinate lyase, gene not recorded
   enzyme: argininosuccinate lyase, encoded by ASL; located in cytoplasm
   enzyme: argininosuccinate lyase, encoded by ASL; evidence: experimental, PMID 6784763. Note: Argininosuccinate lyase (ASL) activity is found many human tissues [PMID 4355767]. The enzyme is particularly abundant in the liver of ureotelic animals (animals that excrete urate as the chief end-product of nitrogen metabolism), where it is an important member of the urea cycle, functioning in the net production of urea for excretion of excess nitrogen. In other tissues, the primary role of the enzyme is the biosynthesis of arginine from ornithine or citrulline. In humans, natural mutations in argininosuccinate lyase result in the clinical condition argininosuccinic aciduria [PMID 4368001], one of the most common inborn errors of the urea cycle. The disease is characterized by mental and physical retardation, liver enlargement, skin lesions, dry and brittle hair showing trichorrhexis nodosa microscopically and fluorescing red, convulsions, and episodic unconsciousness. Many mutations have been characterized, and some of the mutant proteins have been purified and crystalized [PMID 8196062]. In birds and reptiles, a gene encoding δ-crystalin, a lens structural protein, has striking sequence similarity to mammalian ASL. One of the two isoforms of the duck δ-crystalin, the δ2 polypeptide, indeed has ASL activity. It is believed that the ASL gene has been "recruited" for a refractive role in the duck lens, resulting in generation of ASL isoenzymes. This phonomenon is not rare, as most of the crystalins show similarity to other proteins, including metabolic enzymes [PMID 3368457, 8695641].

Genes (7): GLUD2, GLUD1, OAT, OTC, ASS1, ASL, ALDH18A1
